Candidate Homo sapiens genes, from OCR of the figure and alias matching: G6PD, TKTL1, GAPDH
Candidate Mus musculus genes, from OCR of the figure and alias matching: Hk, Tktl1, Gapdh

Caption: Glycolytic pathway and its metabolic interconnection with the pentose-phosphate pathway. The solid arrows indicate glycolytic reactions, whereas the dashed arrows show the pentose-phosphate pathway. The green arrows indicate further metabolism of pyruvate downstream of glycolysis. Pentavalent arsenic compound (H3AsO4) abolishes adenosine triphosphate (ATP) generation by causing arsenolysis in the glyceraldehyde-3-phosphate dehydrogenase (GAPDH) reaction (From Pelicano H, et al. Oncogene 2006;25:4633-46, with permission) []. HK=hexokinase; PGI=phosphoglucose isomerase; PFK=phosphofructokinase; TPI=triosephosphate isomerase; PGK=phosphoglycerate kinase; PGM=phosphoglycerate mutase; PK=pyruvate kinase; PDH=pyruvate dehydrogenase; LDH=lactate dehydrogenase.
Paper: Enhanced Radiosensitivity and Chemosensitivity of Breast Cancer Cells by 2-Deoxy-D-Glucose in Combination Therapy. Fahimeh Aghaee, et al. J Breast Cancer. 2012 Jun;15(2):141-147. PMC3395736, F1
Pathway figure: Glycolytic pathway and its metabolic interconnection with the pentose-phosphate pathway
